Pathway figure: Schematic of glycolysis and ancillary glucose metabolism pathways
Paper: Metabolic Coordination of Physiological and Pathological Cardiac Remodeling. Andrew A. Gibb, et al. Circ Res. 2018 Jun 22;123(1):107-128. PMC6023588, Figure 3
Candidate Homo sapiens genes, from OCR of the figure and alias matching: HK1, PKM, PC, FAS

Caption: Schematic of glycolysis and ancillary glucose metabolism pathways. Once glucose enters the cell, it can enter the polyol pathway or it can be phosphorylated to form glucose-6-phosphate (G6P), which isomerizes to fructose-6-phosphate (F6P). The F6P is then phosphorylated by phosphofructokinase (PFK)—the major rate-limiting and committed step in glycolysis—to fructose-1,6-bisphosphate (F-1,6-BP). These reactions comprise the preparatory phase of glycolysis and use ATP. In addition, glycolytic metabolites in this phase of glycolysis serve as precursors to the pentose phosphate pathway (PPP), the hexosamine biosynthetic pathway (HBP), and the glycogen synthetic pathway. The payoff phase commences with the splitting of F-1,6-BP into dihydroxyacetone phosphate (DHAP) and glyceraldehyde-3-phosphate (GAP). DHAP is a precursor for the glycerolipid pathway (GLP), important for the synthesis of glycerophospholipids. GAP is oxidized and phosphorylated to 1,3-bisphosphoglycerate. The formation of 3-phosphoglycerate (3PG) then provides precursors for the serine biosynthesis pathway (SBP), which yields serine and glycine and intersects with one-carbon metabolism to regulate the abundance of epigenetic modifiers such as methyl donors and α-ketoglutarate. HK indicates hexokinase; OAA, oxaloacetate; PC, pyruvate kinase; PEP, phosphoenolpyruvate; PFK, phosphofructokinase; and PKM, pyruvate kinase M.
